SAR1A
Type: protein
Organism: Homo sapiens
Identifier: Q9NR31
Protein name: Small COPII coat GTPase SAR1A

Curated causal relations that act on it:
- SIRT7 (NAD-dependent protein deacetylase sirtuin-7) up-regulates the activity of SAR1A by deacetylation.
  Evidence (PMID 28790157; Homo sapiens, HEK-293T cell): SIRT7 interacts with the helicase DDX21. Deacetylation by SIRT7 is required for DDX21 activity and R-loop unwinding